ferric iron reductase protein FhuF
KEGG ortholog K13255
Symbol: fhuF

Functional classification
  KEGG Orthology (KO) > Not Included in Pathway or Brite > Poorly characterized > General function prediction only

Genes in model organisms
  Escherichia coli K-12 MG1655: fhuF

Cross-references
  COG: COG4114

References
  Muller K et al. FhuF, an iron-regulated protein of Escherichia coli with a new type of [2Fe-2S] center. Eur J Biochem 258:1001-8 (1998) PMID:9990318
